Organism: Homo sapiens
Source: CORUM
Cell line: brain
Purification: coimmunoprecipitation; molecular sieving
Reference: PMID 19229105

Subunits (3):
- PARK7 (Parkinsonism associated deglycase): Parkinson disease protein 7
- PINK1 (PTEN induced kinase 1): Serine/threonine-protein kinase PINK1, mitochondrial
- PRKN (parkin RBR E3 ubiquitin protein ligase): E3 ubiquitin-protein ligase parkin

Complex: PPD complex
PPD complex plays an important role in degradation of un- or misfolded Parkin substrates, like Parkin itself or Synphilin-1. Usually the PPD complex is found in the cytoplasm, but a small ammount was also detected in the mitochondrial fraction.
Synonyms: Parkin-PINK1-DJ1 complex
Functions: cytoplasm; ubiquitin-dependent protein catabolic process; proteasome-mediated ubiquitin-dependent protein catabolic process
